APOA4 (apolipoprotein A-IV)
Signalling relations curated in SPIKE. Organism: Homo sapiens.

Upstream: HNF4A regulates (effect not stated) APOA4 by transcription regulation [Carriere 2005, PMID 15583007] [Ktistaki 1994, PMID 7984419]
Upstream: HNF4G regulates (effect not stated) APOA4 by transcription regulation [Archer 2005, PMID 15928313] [Sauvaget 2002, PMID 12105231]